# BCKDHA deficiency
KEGG variant 593v1, Homo sapiens
Type: Loss of function
Gene: BCKDHA  branched chain keto acid dehydrogenase E1 subunit alpha

[Variations]
- mutations; OmimVar: 608348

[Networks]
- Valine, leucine and isoleucine degradation (nt06024)

[Diseases]
- Maple syrup urine disease (H00172)

[References]
- Zhang B et al. Evidence for both a regulatory mutation and a structural mutation in a family with maple syrup urine disease. J Clin Invest 83:1425-9 (1989) PMID:2703538
